Possible Homo sapiens genes, matched automatically to the figure's text: SI, TREH, PAEP, SLC51B, GBA3, PKN3

Caption: A) Combined use of potato α-glucan phosphorylase (αGP) and glycogen branching enzyme (GBE) from Deinococcus geothermalis for the generation of hyperbranched polysaccharides on silicon wafer []. (a) Oxidized Si wafer; (b) aminosilanized wafer; (c) maltoheptaose functionalised surface; (d) enzyme-catalysed growth of linear chain by αGP; (e) catalytic action of GBE; (f) resulting hyperbranched polysaccharide after the combined biocatalysis. B) Metabolic pathways associated with α-glucan and glycogen metabolism in Mycobacterium tuberculosis [, ]. The genes involved in the GlgE pathway are underlined. The pathway is negatively regulated by the serine/threonine kinase, PknB. The pathway has been exploited for generation of branched glycans using a combination of the GlgE and GlgB enzymes.
Paper: Glycan Phosphorylases in Multi-Enzyme Synthetic Processes. Giulia Pergolizzi, et al. Protein Pept Lett. 2017 Aug;24(8):696-709. PMC5688430, Figure 11
Pathway figure: A) Combined use of potato Alpha-glucan phosphorylase (AGP) and glycogen branching enzyme (GBE) from Deinococcus geothermalis for the generation of hyperbranched polysaccharides on silicon wafer []
